MNXR99581: Ferrichrome transport via ABC system

Reaction: Ferrichrome C24H38FeN9O11 [side 1] + H(+) [side 1] + ADP [side 1] + phosphate [side 1] = Ferrichrome C24H38FeN9O11 [side 2] + ATP [side 1] + H2O [side 1]
Mass and charge balanced. Transport between compartments.
Compounds:
- Ferrichrome C24H38FeN9O11 (MNXM164768; biggM:ferrich)
- H(+) (MNXM1; mnx:PROTON), H, charge 1, SMILES [H+]
- ADP (MNXM40333; chebi:456216), C10H12N5O10P2, charge -3, SMILES NC1=NC=NC2=C1N=CN2[C@@H]1O[C@H](COP(=O)([O-])OP(=O)([O-])[O-])[C@@H](O)[C@H]1O
- phosphate (MNXM9; chebi:43474), HO4P, charge -2, SMILES [H]OP(=O)([O-])[O-]
- ATP (MNXM3; chebi:30616), C10H12N5O13P3, charge -4, SMILES NC1=NC=NC2=C1N=CN2[C@@H]1O[C@H](COP(=O)([O-])OP(=O)([O-])OP(=O)([O-])[O-])[C@@H](O)[C@H]1O
- H2O (WATER; mnx:WATER), H2O, charge 0, SMILES [H]O[H]

The same reaction in each source database:
- BiGG FERRICHabc (Ferrichrome transport via ABC system): ADP C10H12N5O10P2 [cytosol] + H+ [cytosol] + Phosphate [cytosol] + Ferrichrome C24H38FeN9O11 [cytosol] = ATP C10H12N5O13P3 [cytosol] + H2O H2O [cytosol] + Ferrichrome C24H38FeN9O11 [extracellular]
